Chorismate biosynthesis in Lachancea thermotolerans (strain ATCC 56472 / CBS 6340 / NRRL Y-8284) (Yeast) (Kluyveromyces thermotolerans)

Class: Metabolic intermediate biosynthesis

Sub-pathway: chorismate from D-erythrose 4-phosphate and phosphoenolpyruvate
Step 2 of 7: Pentafunctional AROM polypeptide, gene ARO1 (KLTH0G13090g), UniProt C5DN02, EC 4.2.3.4, 2.5.1.19, 2.7.1.71, 4.2.1.10, 1.1.1.25
  7-phospho-2-dehydro-3-deoxy-D-arabino-heptonate = 3-dehydroquinate + phosphate [RHEA:21968]
  3-dehydroquinate = 3-dehydroshikimate + H2O [RHEA:21096]
  shikimate + NADP(+) = 3-dehydroshikimate + NADPH + H(+) [RHEA:17737]
  shikimate + ATP = 3-phosphoshikimate + ADP + H(+) [RHEA:13121]
  3-phosphoshikimate + phosphoenolpyruvate = 5-O-(1-carboxyvinyl)-3-phosphoshikimate + phosphate [RHEA:21256]
  Cofactors: Zn(2+)
  Location: Cytoplasm
  Function: The AROM polypeptide catalyzes 5 consecutive enzymatic reactions in prechorismate polyaromatic amino acid biosynthesis.
  Evidence for the pathway: by sequence model
Step 3 of 7: Pentafunctional AROM polypeptide, gene ARO1 (KLTH0G13090g), UniProt C5DN02, EC 4.2.3.4, 2.5.1.19, 2.7.1.71, 4.2.1.10, 1.1.1.25
  7-phospho-2-dehydro-3-deoxy-D-arabino-heptonate = 3-dehydroquinate + phosphate [RHEA:21968]
  3-dehydroquinate = 3-dehydroshikimate + H2O [RHEA:21096]
  shikimate + NADP(+) = 3-dehydroshikimate + NADPH + H(+) [RHEA:17737]
  shikimate + ATP = 3-phosphoshikimate + ADP + H(+) [RHEA:13121]
  3-phosphoshikimate + phosphoenolpyruvate = 5-O-(1-carboxyvinyl)-3-phosphoshikimate + phosphate [RHEA:21256]
  Cofactors: Zn(2+)
  Location: Cytoplasm
  Evidence for the pathway: by sequence model
Step 4 of 7: Pentafunctional AROM polypeptide, gene ARO1 (KLTH0G13090g), UniProt C5DN02, EC 4.2.3.4, 2.5.1.19, 2.7.1.71, 4.2.1.10, 1.1.1.25
  7-phospho-2-dehydro-3-deoxy-D-arabino-heptonate = 3-dehydroquinate + phosphate [RHEA:21968]
  3-dehydroquinate = 3-dehydroshikimate + H2O [RHEA:21096]
  shikimate + NADP(+) = 3-dehydroshikimate + NADPH + H(+) [RHEA:17737]
  shikimate + ATP = 3-phosphoshikimate + ADP + H(+) [RHEA:13121]
  3-phosphoshikimate + phosphoenolpyruvate = 5-O-(1-carboxyvinyl)-3-phosphoshikimate + phosphate [RHEA:21256]
  Cofactors: Zn(2+)
  Location: Cytoplasm
  Function: The AROM polypeptide catalyzes 5 consecutive enzymatic reactions in prechorismate polyaromatic amino acid biosynthesis.
  Evidence for the pathway: by sequence model
Step 5 of 7: Pentafunctional AROM polypeptide, gene ARO1 (KLTH0G13090g), UniProt C5DN02, EC 4.2.3.4, 2.5.1.19, 2.7.1.71, 4.2.1.10, 1.1.1.25
  7-phospho-2-dehydro-3-deoxy-D-arabino-heptonate = 3-dehydroquinate + phosphate [RHEA:21968]
  3-dehydroquinate = 3-dehydroshikimate + H2O [RHEA:21096]
  shikimate + NADP(+) = 3-dehydroshikimate + NADPH + H(+) [RHEA:17737]
  shikimate + ATP = 3-phosphoshikimate + ADP + H(+) [RHEA:13121]
  3-phosphoshikimate + phosphoenolpyruvate = 5-O-(1-carboxyvinyl)-3-phosphoshikimate + phosphate [RHEA:21256]
  Cofactors: Zn(2+)
  Location: Cytoplasm
  Evidence for the pathway: by sequence model
Step 6 of 7: Pentafunctional AROM polypeptide, gene ARO1 (KLTH0G13090g), UniProt C5DN02, EC 4.2.3.4, 2.5.1.19, 2.7.1.71, 4.2.1.10, 1.1.1.25
  7-phospho-2-dehydro-3-deoxy-D-arabino-heptonate = 3-dehydroquinate + phosphate [RHEA:21968]
  3-dehydroquinate = 3-dehydroshikimate + H2O [RHEA:21096]
  shikimate + NADP(+) = 3-dehydroshikimate + NADPH + H(+) [RHEA:17737]
  shikimate + ATP = 3-phosphoshikimate + ADP + H(+) [RHEA:13121]
  3-phosphoshikimate + phosphoenolpyruvate = 5-O-(1-carboxyvinyl)-3-phosphoshikimate + phosphate [RHEA:21256]
  Cofactors: Zn(2+)
  Location: Cytoplasm
  Evidence for the pathway: by sequence model
